LPS lipid A biosynthesis in Deinococcus geothermalis (strain DSM 11300 / CIP 105573 / AG-3a)

Class: Bacterial outer membrane biogenesis

Member: Bifunctional protein GlmU, gene glmU (Dgeo_1967), UniProt Q1IWX3, EC 2.7.7.23, 2.3.1.157
  alpha-D-glucosamine 1-phosphate + acetyl-CoA = N-acetyl-alpha-D-glucosamine 1-phosphate + CoA + H(+) [RHEA:13725]
  N-acetyl-alpha-D-glucosamine 1-phosphate + UTP + H(+) = UDP-N-acetyl-alpha-D-glucosamine + diphosphate [RHEA:13509]
  Cofactors: Mg(2+)
  Location: Cytoplasm
  Function: Catalyzes the last two sequential reactions in the de novo biosynthetic pathway for UDP-N-acetylglucosamine (UDP-GlcNAc). The C-terminal domain catalyzes the transfer of acetyl group from acetyl coenzyme A to glucosamine-1-phosphate (GlcN-1-P) to produce N-acetylglucosamine-1-phosphate (GlcNAc-1-P), which is converted into UDP-GlcNAc by the transfer of uridine 5-monophosphate (from uridine 5-triphosphate), a reaction catalyzed by the N-terminal domain.
  Evidence for the pathway: by sequence model
